Pathway figure: Metformin inhibits hypoxia-induced HIF-1A protein expression through the inhibition of mitochondrial respiration
Paper: Tubular Injury in a Rat Model of Type 2 Diabetes Is Prevented by Metformin. Yumi Takiyama, et al. Diabetes. 2011 Mar;60(3):981-992. PMC3046859, F7
Automatic matches of the figure's words to Homo sapiens gene names (unchecked): VEGFD, PRKAG3, PGF, PRKAG2, SERPINE1, PRKAG1, VEGFA, ACACA, PRKAA1, PRKAB2, SLC2A1, VEGFB, ACACB, PRKAB1, VEGFC, MTOR, PRKAA2

Caption: Metformin inhibits hypoxia-induced HIF-1α protein expression through the inhibition of mitochondrial respiration. Metformin inhibits oxygen consumption and ATP production by inhibiting mitochondrial complex I. Subsequently, intracellular oxygen redistribution supplies oxygen for prolyl hydroxylase, which promotes the degradation of HIF-1α in the proteasome. ATP depletion caused by mitochondrial inhibition activates AMPK, which is a downstream signaling pathway of mitochondrial respiratory chain complex. Therefore, AICAR activates AMPK pathway but fails to inhibit hypoxia-induced HIF-1α accumulation.
